Pathway: fatty acid biosynthesis
Organism: Bacillus anthracis

Class: Lipid metabolism

Member: Acyl carrier protein, gene acpP (BA_3988), UniProt Q81WI7
  Location: Cytoplasm
  Function: Carrier of the growing fatty acid chain in fatty acid biosynthesis.
  Evidence for the pathway: by sequence model
Member: Beta-ketoacyl-[acyl-carrier-protein] synthase III 1, gene fabH1 (BA_1184), UniProt Q81JG0, EC 2.3.1.180
  malonyl-[ACP] + acetyl-CoA + H(+) = 3-oxobutanoyl-[ACP] + CO2 + CoA [RHEA:12080]
  Location: Cytoplasm
  Evidence for the pathway: by sequence model
Member: Beta-ketoacyl-[acyl-carrier-protein] synthase III 2, gene fabH2 (BA_1826), UniProt Q81JF6, EC 2.3.1.180
  malonyl-[ACP] + acetyl-CoA + H(+) = 3-oxobutanoyl-[ACP] + CO2 + CoA [RHEA:12080]
  Location: Cytoplasm
  Evidence for the pathway: by sequence model
